T-box(Ile) regulon
Clostridium difficile 630, RegPrecise 3

Biological process: Amino acid metabolism
Effector: Ile-tRNA
Regulator family: RF00230
Regulog: T-box(Ile) - Clostridiaceae
Regulator type: RNA regulatory element
Size: 1 genes in 1 operons
Method: comparative genomics reconstruction; positions are relative to the first gene's start codon

Regulated operons:
Operon ileS
  Element: TTTAAAAGCGTTGAT... at -326 (score 113.7)
  ileS (CD2618): Isoleucyl-tRNA synthetase (EC 6.1.1.5)
